Organism: Nostoc punctiforme (strain ATCC 29133 / PCC 73102)

Member: Elongation factor P, gene efp (Npun_R0440), UniProt B2J711
  Location: Cytoplasm
  Function: Involved in peptide bond synthesis. Stimulates efficient translation and peptide-bond synthesis on native or reconstituted 70S ribosomes in vitro. Probably functions indirectly by altering the affinity of the ribosome for aminoacyl-tRNA, thus increasing their reactivity as acceptors for peptidyl transferase.
  Evidence for the pathway: by sequence model

Pathway: polypeptide chain elongation (protein biosynthesis) in Nostoc punctiforme (strain ATCC 29133 / PCC 73102).
